RHEA:84071: androst-4-ene-3,17-dione + 2 reduced [adrenodoxin] + O2 + 2 H(+) = 11beta-hydroxyandrost-4-ene-3,17-dione + 2 oxidized [adrenodoxin] + H2O

Left side:
- androst-4-ene-3,17-dione: CHEBI:16422; formula C19H26O2, charge 0; SMILES C[C@]12CCC(=O)C=C1CC[C@@H]1[C@@H]2CC[C@]2(C)C(=O)CC[C@@H]12
- O2 [dioxygen]: CHEBI:15379; formula O2, charge 0; SMILES O=O
- 2 x reduced [adrenodoxin]: GENERIC:9998; reactive part [2Fe-2S](1+) (CHEBI:33738)
- 2 x H(+) [hydron]: CHEBI:15378; formula H, charge 1; SMILES [H+]
Right side:
- 11beta-hydroxyandrost-4-ene-3,17-dione [11β-hydroxyandrost-4-ene-3,17-dione]: CHEBI:27967; formula C19H26O3, charge 0; SMILES C[C@]12CCC(=O)C=C1CC[C@@H]1[C@@H]2[C@@H](O)C[C@]2(C)C(=O)CC[C@@H]12
- H2O [water]: CHEBI:15377; formula H2O, charge 0; SMILES O
- 2 x oxidized [adrenodoxin]: GENERIC:9999; reactive part [2Fe-2S](2+) (CHEBI:33737)
Reaction SMILES (left to right): [H][C@@]12CCC3=CC(=O)CC[C@]3(C)[C@@]1([H])CC[C@]1(C)C(=O)CC[C@@]21[H].S1[Fe]S[Fe+]1.S1[Fe]S[Fe+]1.O=O.[H+].[H+]>>[H][C@@]12CCC3=CC(=O)CC[C@]3(C)[C@@]1([H])[C@@H](O)C[C@]1(C)C(=O)CC[C@@]21[H].S1[Fe+]S[Fe+]1.S1[Fe+]S[Fe+]1.[H]O[H]
Status: approved, chemically balanced.
Gene Ontology function: GO:0004507 steroid 11-beta-monooxygenase activity
Cross-references: MetaCyc RXN-21980; KEGG R02725
Specific form of: a steroid + 2 reduced [adrenodoxin] + O2 + 2 H(+) = an 11beta-hydroxysteroid + 2 oxidized [adrenodoxin] + H2O (RHEA:15629)

Enzymes curated in Swiss-Prot (5 proteins, 5 organisms):
- Homo sapiens (Human): CYP11B1, Cytochrome P450 11B1, mitochondrial (P15538; physiological direction left-to-right; experimental; PMID:23685396, PMID:29277707)
- Cavia porcellus (Guinea pig): CYP11B1, Cytochrome P450 11B1, mitochondrial (Q64408; physiological direction left-to-right; by similarity)
- Mesocricetus auratus (Golden hamster): CYP11B1, Cytochrome P450 11B1, mitochondrial (P97720; physiological direction left-to-right; by similarity)
- Papio hamadryas ursinus (Chacma baboon): CYP11B1, Cytochrome P450 11B1, mitochondrial (Q29527; physiological direction left-to-right; by similarity)
- Rattus norvegicus (Rat): Cyp11b1, Cytochrome P450 11B1, mitochondrial (P15393; physiological direction left-to-right; by similarity)

Literature: PMID:23685396, PMID:29277707, PMID:33189850
